Pal2 and Pal1 localize to to cortical patches
Organism: Saccharomyces cerevisiae S288C
Type: Gene Ontology causal activity model

Other statements:
- PAL1 (located in actin cortical patch) [direct assay: PMID 30679249]
- PAL2 (located in actin cortical patch) [direct assay: PMID 30679249]

Gene products: PAL1, PAL2